Organism: Homo sapiens
Source: CollecTRI2
Regulator class: DNA-binding transcription factor
Content: signed links from curated resources and from text mining of abstracts (ExTRI2); counts in brackets are statements of an increase or a decrease

Activated targets (1):
- TNF (tumor necrosis factor): ExTRI2; PMID 26043979

Repressed targets (2):
- MDM2 (MDM2 proto-oncogene): ExTRI2, GOA (0 up, 4 down); PMID 22926524
- NGLY1 (N-glycanase 1): ExTRI2; PMID 7797502

Regulator: NACC2 (NACC family member 2)
